alpha-benzyl-N-methylphenethylamine
Rattus norvegicus, Comparative Toxicogenomics Database, MeSH C006733

Alpha-benzyl-N-methylphenethylamine binds to protein:
- Slc6a3 (PMID 8891593)
